Relations of Homo sapiens ATAD2 in Comparative Toxicogenomics Database, through Pathway Commons
Gene-to-gene relations here were derived automatically, often by joining two papers through a shared chemical. They need not mean that one gene acts on the other.

ATAD2 has its expression controlled by NOG [PMID 27188386]; PPARA [PMID 19710929].
ATAD2 has its state changed by AQP7 [PMID 11972053, 32406909]; AQP9 [PMID 11972053, 19341753, 32406909]; AS3MT [PMID 28537708, 32406909]; CTSL [PMID 23968587, 32406909]; GSTO1 [PMID 16930657, 32406909]; PNP [PMID 12928150, 19248796, 32406909]; SLCO1B1 [PMID 16479312, 32406909].
ATAD2 is affected by (-)-demecolcine [PMID 23649840]; 17beta-estradiol [PMID 16474171, 17404688, 18310284, 19167446, 20660070]; 17beta-hydroxy-5alpha-androstan-3-one [PMID 29581250]; 2,3,7,8-tetrachlorodibenzodioxine [PMID 20106945, 21570461, 21632981, 21802500, 22574217, 24680724 and 1 more]; 2-methylcholine [PMID 21179406]; 2-palmitoylglycerol [PMID 37199045]; Arsenic [PMID 25304211]; Arsenic Trioxide [PMID 29266867]; CGP 52608 [PMID 28238834]; Copper [PMID 20971185]; Dasatinib [PMID 20579391, 29266867]; Enterolactone [PMID 19167446]; FR900359 [PMID 37730182]; L-ascorbic acid [PMID 26424790]; N(alpha)-methyl-L-tryptophan [PMID 31054353]; N-methyl-4-phenylpyridinium [PMID 24810058]; Resveratrol [PMID 19167446, 23557933]; Vincristine [PMID 23649840]; adefovir pivoxil [PMID 25596134]; all-trans-retinoic acid [PMID 16249480, 33167477]; arsenite(3-) [PMID 32406909]; azathioprine [PMID 22623647]; benzo[a]pyrene [PMID 19770486, 20064835, 20106945, 21632981, 21802500]; benzo[a]pyrene diol epoxide I [PMID 19150397, 20382639, 26238291]; bisphenol A [PMID 16474171, 25181051, 26063408, 29275510, 30903817, 31601247 and 2 more].
ATAD2 is affected by cadmium dichloride [PMID 25596134]; caffeine [PMID 35688186]; chloroacetaldehyde [PMID 25596134]; cidofovir anhydrous [PMID 25596134]; cisplatin [PMID 22023808, 25596134, 27392435, 27594783]; clodronic acid [PMID 25596134]; cobalt dichloride [PMID 19376846]; copper(II) sulfate [PMID 19549813]; coumarin [PMID 35688186]; coumestrol [PMID 19167446]; cyclosporin A [PMID 20106945, 21632981, 25562108]; dexamethasone [PMID 26424790]; dicrotophos [PMID 28302478]; dioxygen [PMID 25596134]; dorsomorphin [PMID 27188386]; doxorubicin [PMID 29803840]; fulvestrant [PMID 31601247]; genistein [PMID 16474171]; glycerol 2-phosphate [PMID 26424790]; ivermectin [PMID 32959892]; ketoconazole [PMID 36621641]; lucanthone [PMID 21148553]; methyl methanesulfonate [PMID 23649840]; methylmercury chloride [PMID 28001369]; nickel atom [PMID 25583101].
ATAD2 is affected by paracetamol [PMID 22230336, 33387578]; perfluorononanoic acid [PMID 32588087]; perfluorooctanoic acid [PMID 26879310]; phytoestrogen [PMID 18310284]; pirinixic acid [PMID 19710929]; piroxicam [PMID 21858171]; polychlorobiphenyl [PMID 16474171]; progesterone [PMID 17404688, 20660070]; ribonucleotide; silicon dioxide [PMID 23806026]; sodium arsenite [PMID 29301061, 34032870]; sunitinib [PMID 31533062]; tert-butyl hydroperoxide [PMID 15336504]; thapsigargin [PMID 22378314]; trichostatin A [PMID 26272509, 27188386]; triclosan [PMID 30510588]; urethane [PMID 28818685]; valproic acid [PMID 27188386].
ATAD2 is in a complex with G3BP1; RORA.